# Catecholamine biosynthesis
Organism: Homo sapiens
Source: UniProt keyword, keyword

Members (5):
DBH, DDC, HDC, PNMT, TH